A compound

Properties:
- Formula: C4H4N2O3
- Exact mass: 128.0222
- Mol weight: 128.09

Reactions:
- Uracil + Acceptor + H2O <=> this compound + Reduced acceptor (R00976, EC 1.17.99.4)
- this compound + H2O <=> 3-Oxo-3-ureidopropanoate (R02139, EC 3.5.2.1)

Pathways:
- Pyrimidine metabolism (map00240)
- Metabolic pathways (map01100)

The compound described above: Barbiturate
KEGG compound C00813
Also called: Barbituric acid; Malonylurea

Cross-references:
- CAS: 67-52-7
- PubChem: 4071
- PDB-CCD: BR8[PDBj]
- NIKKAJI: J348D
